Reaction: a chymosin substrate + H2O = 2 H(+) + 2 C-terminal proteinogenic amino-acid residue
Mass and charge balanced.
Compounds:
- a chymosin substrate (MNXM1089714; metacycM:Chymosin-Substrates), C4H4N2O3*4, charge 0, SMILES [*]N[C@@H]([*])C(=O)N[C@@H]([*])C(=O)O[*]
- H2O (WATER; mnx:WATER), H2O, charge 0, SMILES [H]O[H]
- H(+) (MNXM1; mnx:PROTON), H, charge 1, SMILES [H+]
- C-terminal proteinogenic amino-acid residue (MNXM729060; chebi:90782), C2H2NO2*2, charge -1, SMILES [*]N[C@@H]([*])C(=O)[O-]

The same reaction in each source database:
- MetaCyc: a chymosin substrate + H2O => 2 a peptide + 2 H+

Names: chymosin
EC numbers: 3.4.23.4 (chymosin)
Source identifiers: MetaCyc 3.4.23.4-RXN
MetaNetX MNXR115527
